Pathway figure: C6ORF120 enhances HUVEC migration, tube formation and angiogenesis, which are hallmark features of endothelial dysfunction
Paper: Recombinant chromosome 6 open reading frame 120 protein promotes angiogenesis and endothelial-to-mesenchymal transition in human umbilical vein endothelial cells via the PI3K/Akt signaling pathway. Yingying Lin, et al. Mol Med Rep. 2025 Sep;32(3). PMC12203039, F9
Text mining of the figure suggests these Homo sapiens genes: PIK3CA, PIK3CB, PIK3CD, PIK3CG, PIK3R3, PIK3R4, PIK3R5, PIK3R6, PIK3R1, PIK3R2, AKT1, AKT2, AKT3

Caption: C6ORF120 enhances HUVEC migration, tube formation and angiogenesis, which are hallmark features of endothelial dysfunction. These processes are mediated, at least in part, by the PI3K/Akt signaling pathway. rC6ORF120, recombinant C6ORF120 protein; HUVECs, human umbilical vein endothelial cells; EndMT, endothelial-mesenchymal transition
